Organism: Legionella pneumophila subsp. pneumophila (strain Philadelphia 1 / ATCC 33152 / DSM 7513)

Member: S-adenosylmethionine:tRNA ribosyltransferase-isomerase, gene queA (lpg2004), UniProt Q5ZU04, EC 2.4.99.17
  7-aminomethyl-7-carbaguanosine(34) in tRNA + S-adenosyl-L-methionine = epoxyqueuosine(34) in tRNA + adenine + L-methionine + 2 H(+) [RHEA:32155]
  Location: Cytoplasm
  Function: Transfers and isomerizes the ribose moiety from AdoMet to the 7-aminomethyl group of 7-deazaguanine (preQ1-tRNA) to give epoxyqueuosine (oQ-tRNA).
  Evidence for the pathway: by sequence model

Pathway: tRNA-queuosine biosynthesis (trna modification) in Legionella pneumophila subsp. pneumophila (strain Philadelphia 1 / ATCC 33152 / DSM 7513).
